Text mining of the figure suggests these Homo sapiens genes: APC, NDEL1, GSK3B, INS

Caption: Model for how APC mutations affect insulin-induced dynein movement toward MT minus ends. (A) WT cells in the absence of insulin or serum factors: GSK-3β (orange star) near the membrane (gray) is phosphorylated on Y216 and active. Nearby dynein motors are phosphorylated, rendering them more likely to bind to APC than to Ndel1. Here phosphorylated dynein (pDyn, red oval) is shown bound to an APC homodimer (purple ovals) at sites of MT (green line) capture at the plasma membrane. Unphosphorylated dynein (Dyn) may be bound to Ndel1 (yellow triangle) and actively translocating (arrow). (B) Insulin (dark orange circle) binds to receptors, activating a signaling pathway that locally and transiently inactivates GSK-3β by S9 phosphorylation. Dynein becomes locally and transiently dephosphorylated, is released from APC, binds to Ndel1, and then moves toward MT minus ends. The increase in number of processive dyneins results in minus-end accumulation at centrosomes (not shown). (C) MIN cells in the absence of insulin or serum factors: GSK-3β is active, but there is a reduced pool of dynein associated with FL-APC because MIN APC blocks the interaction. MIN APC also forms aggregates in the cytoplasm. (D) Normal inhibition of GSK3β occurs in response to insulin signaling but as the APC-bound, insulin-sensitive pool of dynein is reduced, the net effect of insulin on motor distribution is minimal.
Paper: Insulin signaling regulates a functional interaction between adenomatous polyposis coli and cytoplasmic dynein. Feng J. Gao, et al. Mol Biol Cell. 2017 Mar 1;28(5):587-599. PMC5328618, F8
Pathway figure: Model for how APC mutations affect insulin-induced dynein movement toward MT minus ends
